dlc (ZFIN:ZDB-GENE-000125-4)
GO-CAM causal activity model. Organism: Danio rerio.

Annotated activities:
- dlc has PDZ domain binding [PMID 15509766]
- dlc has identical protein binding [PMID 18296487]
- dlc acts causally upstream of or within ventral spinal cord interneuron differentiation [PMID 24768892]
- dlc acts causally upstream of or within hematopoietic stem cell differentiation [PMID 21654806]
- dlc acts causally upstream of or within arterial endothelial cell differentiation [PMID 24598161]
- dlc acts causally upstream of or within somite specification [PMID 22723933]
- dlc acts causally upstream of or within dorsal aorta development [PMID 24598161]
- dlc acts causally upstream of or within sclerotome development [PMID 25230933]
- dlc acts causally upstream of or within blood vessel morphogenesis [PMID 16607654]
- dlc acts causally upstream of or within somitogenesis [PMID 16125692]
- dlc acts causally upstream of or within hematopoietic progenitor cell differentiation [PMID 25230933]
- dlc acts causally upstream of or within Notch signaling pathway [PMID 21654806]
- dlc acts causally upstream of or within neuron development [PMID 16125692]
Other statements:
- dlc (located in cytoplasm) [PMID 19056830]
- dlc (located in perinuclear region of cytoplasm) [PMID 17196985]
- dlc (located in plasma membrane) [PMID 17196985]